MNXR151650: BC10 new

Reaction: 4 PMF (MNXM01) [side 1] + Menaquinone 6 (MNXM727390) [side 2] + 2 Ferrocytochrome c-553 (MNXM731971) [side 2] = 4 PMF (MNXM01) [side 2] + 2 Ferricytochrome c-553 (MNXM731969) [side 2] + menaquinol-6 (MNXM7517) [side 2]
Not balanced or not checked. Transport between compartments.
Compounds:
- PMF (MNXM01; mnx:PMF), H, charge 1, SMILES [H+]
- Menaquinone 6 (MNXM727390; biggM:mqn6)
- Ferrocytochrome c-553 (MNXM731971; biggM:focytcc553)
- Ferricytochrome c-553 (MNXM731969; biggM:ficytcc553)
- menaquinol-6 (MNXM7517; chebi:84536), C41H58O2, charge 0, SMILES CC(C)=CCC/C(C)=C/CC/C(C)=C/CC/C(C)=C/CC/C(C)=C/CC/C(C)=C/CC1=C(C)C(O)=C2C=CC=CC2=C1O

The same reaction in each source database:
- BiGG BC10_new (BC10 new): 4 H+ [extracellular] + Menaquinone 6 [cytosol] + 2 Ferrocytochrome c-553 [cytosol] = 2 H+ [cytosol] + 2 Ferricytochrome c-553 [cytosol] + Menaquinol 6 [cytosol]
